Organism: Bos taurus
Type: enzyme
EC: 2.3.1.311
General function: Transcription
Specific function: Catalytic histone acetyltransferase subunit of the RNA polymerase II elongator complex, which is a component of the RNA polymerase II (Pol II) holoenzyme and is involved in transcriptional elongation. Elongator may play a role in chromatin remodeling and is involved in acetylation of histones H3 and probably H4. Involved in acetylation of alpha-tubulin (By similarity). May also have a methyltransferase activity. Involved in cell migration (By similarity). Involved in neurogenesis (By similarity). Regulates the migration and branching of projection neurons in the developing cerebral cortex, through a process depending on alpha-tubulin acetylation (By similarity).

Associated metabolites:
Iron; S-Adenosylmethionine; Acetyl-CoA

Protein: Elongator complex protein 3 (gene ELP3, UniProt Q2KJ61, BMDBP00361)